L-2,3-diaminopropanoate--citrate ligase
Rhea reaction RHEA:59124

Enzyme classification: EC 6.3.2.54, L-2,3-diaminopropanoate--citrate ligase
Equation: (S)-2,3-diaminopropanoate + citrate + ATP = 2-[(L-alanin-3-ylcarbamoyl)methyl]-2-hydroxybutanedioate + AMP + diphosphate
Left side:
- (S)-2,3-diaminopropanoate [3-amino-L-alanine zwitterion]: CHEBI:57721; formula C3H8N2O2, charge 0; SMILES N[C@@H](C[NH3+])C(=O)[O-]
- citrate [citrate(3−)]: CHEBI:16947; formula C6H5O7, charge -3; SMILES O=C([O-])CC(O)(CC(=O)[O-])C(=O)[O-]
- ATP [ATP(4−)]: CHEBI:30616; formula C10H12N5O13P3, charge -4; SMILES Nc1ncnc2c1ncn2[C@@H]1O[C@H](COP(=O)([O-])OP(=O)([O-])OP(=O)([O-])[O-])[C@@H](O)[C@H]1O
Right side:
- 2-[(L-alanin-3-ylcarbamoyl)methyl]-2-hydroxybutanedioate [2-[(L-alanin-3-ylcarbamoyl)methyl]-2-hydroxybutanedioate(2−)]: CHEBI:142969; formula C9H12N2O8, charge -2; SMILES [NH3+][C@@H](CNC(=O)C[C@](O)(CC(=O)[O-])C(=O)[O-])C(=O)[O-]
- AMP [adenosine 5'-monophosphate(2−)]: CHEBI:456215; formula C10H12N5O7P, charge -2; SMILES Nc1ncnc2c1ncn2[C@@H]1O[C@H](COP(=O)([O-])[O-])[C@@H](O)[C@H]1O
- diphosphate [diphosphate(3−)]: CHEBI:33019; formula HO7P2, charge -3; SMILES O=P([O-])([O-])OP(=O)([O-])O
Reaction SMILES (left to right): N[C@@H](C[NH3+])C(=O)[O-].O=C([O-])CC(O)(CC(=O)[O-])C(=O)[O-].NC1=NC=NC2=C1N=CN2[C@@H]1O[C@H](COP(=O)([O-])OP(=O)([O-])OP(=O)([O-])[O-])[C@@H](O)[C@H]1O>>[NH3+][C@@H](CNC(=O)C[C@](O)(CC(=O)[O-])C(=O)[O-])C(=O)[O-].NC1=NC=NC2=C1N=CN2[C@@H]1O[C@H](COP(=O)([O-])[O-])[C@@H](O)[C@H]1O.O=P([O-])([O-])OP(=O)([O-])O
Status: approved, chemically balanced.
Cross-references: MetaCyc RXN-19820

Enzymes curated in Swiss-Prot (1 proteins, 1 organisms):
- Staphylococcus aureus (strain NCTC 8325 / PS 47): sbnE, L-2,3-diaminopropanoate--citrate ligase (Q2G1M9; physiological direction left-to-right; experimental; PMID:19775248)

Literature: PMID:19775248, PMID:14688077
